NAP1L1 (Homo sapiens): relations recorded in Comparative Toxicogenomics Database
Pathway Commons computed the links between genes from records about chemicals. Many just mean that two genes share a chemical or a treatment in the cited papers.

NAP1L1 has its expression controlled by FGF2 [PMID 37664457]; INS [PMID 28628672].
NAP1L1 has its state changed by AQP7 [PMID 11972053, 32406909]; AQP9 [PMID 11972053, 19341753, 32406909]; AS3MT [PMID 28537708, 32406909]; CTSL [PMID 23968587, 32406909]; GSTO1 [PMID 16930657, 32406909]; OGA; PNP [PMID 12928150, 19248796, 32406909]; SLCO1B1 [PMID 16479312, 32406909].
NAP1L1 is affected by 2-amino-14,16-dimethyloctadecan-3-ol [PMID 32044396]; 2-methylcholine [PMID 21179406]; 3,3',5,5'-tetrabromobisphenol A [PMID 31675489]; 3-isobutyl-1-methyl-7H-xanthine [PMID 28628672]; Arsenic Trioxide [PMID 20458559]; FR900359 [PMID 37730182]; Mercury [PMID 16823088]; aflatoxin M1 [PMID 30928695]; all-trans-retinoic acid [PMID 15498508, 33167477]; aristolochic acid A [PMID 33212167]; arsenite(3-) [PMID 32406909]; bisphenol A [PMID 28628672, 34186270]; bisphenol F [PMID 34186270]; butyric acid [PMID 34581912]; cadmium atom [PMID 35301059]; caffeine [PMID 35688186]; calcitriol [PMID 12798352]; cobalt dichloride [PMID 19376846]; copper(II) sulfate [PMID 19549813]; coumarin [PMID 35688186]; cyclosporin A [PMID 20106945, 27989131]; dexamethasone [PMID 28628672]; dicrotophos [PMID 28302478]; disodium selenite [PMID 18175754]; diuron [PMID 35967413].
NAP1L1 is affected by doxorubicin [PMID 29385562, 29803840]; enzyme inhibitor [PMID 23301498]; ethyl methanesulfonate [PMID 23649840]; formaldehyde [PMID 23649840]; hydralazine [PMID 17183730]; hydrogen peroxide [PMID 21179406, 34581912]; indometacin [PMID 28628672]; ivermectin [PMID 32959892]; methyl methanesulfonate [PMID 23649840]; methylmercury chloride [PMID 28001369]; paracetamol [PMID 17202762, 22230336, 32479839]; phenobarbital [PMID 19159669]; piroxicam [PMID 21858171]; ribonucleotide; sodium arsenite [PMID 30528433]; sulindac [PMID 11507085]; sunitinib [PMID 31533062]; tamibarotene [PMID 15498508]; tert-butyl hydroperoxide [PMID 15336504]; uranium atom [PMID 15672453]; ursodeoxycholic acid [PMID 18422935]; valproic acid [PMID 17183730, 17292431, 19136453, 23179753, 25979313, 27188386 and 1 more].
NAP1L1 is in a complex with G3BP1.